Relations of Homo sapiens ATF7 in Comparative Toxicogenomics Database, through Pathway Commons
Pathway Commons computed the links between genes from records about chemicals. Many just mean that two genes share a chemical or a treatment in the cited papers.

ATF7 controls expression of MT1A [PMID 28632756].
ATF7 has its state changed by OGA.
ATF7 is affected by Delta(9)-tetrahydrocannabinol [PMID 29691375]; FR900359 [PMID 37730182]; Lactic Acid [PMID 30851411]; Resveratrol [PMID 23557933]; benzo[a]pyrene [PMID 27901495]; bisphenol A [PMID 31601247]; cadmium atom [PMID 35301059]; caffeine [PMID 35688186]; coumarin [PMID 35688186]; cyclosporin A [PMID 27989131]; dicrotophos [PMID 28302478]; doxorubicin [PMID 29803840]; enzyme inhibitor [PMID 23301498]; hexadecanoic acid [PMID 28073184]; nickel atom [PMID 25583101]; trichostatin A [PMID 24935251]; tris(2-butoxyethyl) phosphate [PMID 29024780]; valproic acid [PMID 23179753, 24935251, 29154799]; vorinostat [PMID 27188386].